Pathway figure: Ca2+ transport remodelling in promotion of cancer cell proliferation
Paper: Remodelling of Ca2+ transport in cancer: how it contributes to cancer hallmarks?. Natalia Prevarskaya, et al. Philos Trans R Soc Lond B Biol Sci. 2014 Mar 19;369(1638):20130097. PMC3917351, Figure 1
Possible Homo sapiens genes, matched automatically to the figure's text: TRPC6, TRPC3, TRPV6, TRPM2, TRPM8, TRPM7, ORAI1, STIM1, ORAI3

Caption: Ca2+ transport remodelling in promotion of cancer cell proliferation. Black arrows show the sequence of events; step-by-step following of black arrows enables a specific pathway to be traced; upward arrows in the boxes indicate increased expression and/or function of certain protein(s) or stimulation of a specified process. The boxes related to Ca2+ entry and Ca2+ release mechanisms are coloured in blue and green, respectively. See text for details. ER, endoplasmic reticulum; IP3R, inositol trisphosphate receptor-channel; NFAT, nuclear factor of activated T cells; ORAI1 and ORAI3, channel-forming proteins of SOC; PLC, phospholipase C; SERCA, sarco(endo)plasmic reticulum calcium ATPase; SOC, store-operated channels; SPCA2, secretory pathway calcium ATPase 2; STIM1, stromal interaction molecule 1 (ER Ca2+ sensor in SOC activation); TRP, various members of transient receptor potential channel family; RYR, ryanodine receptor-channel; VGCC, voltage-gated calcium channels. (Online version in colour.)
